Organism: Gluconacetobacter diazotrophicus (strain ATCC 49037 / DSM 5601 / CCUG 37298 / CIP 103539 / LMG 7603 / PAl5)

Sub-pathway: L-threonine from L-aspartate
Step 4 of 5: Homoserine kinase, gene thrB (GDI3101), UniProt A9HS91, EC 2.7.1.39
  L-homoserine + ATP = O-phospho-L-homoserine + ADP + H(+) [RHEA:13985]
  Evidence for the pathway: by sequence model

Pathway: L-threonine biosynthesis (amino-acid biosynthesis) in Gluconacetobacter diazotrophicus (strain ATCC 49037 / DSM 5601 / CCUG 37298 / CIP 103539 / LMG 7603 / PAl5).
